A human signalling or metabolic network element (an asterisk marks a variant)

[Definition]
GABA -> GABBR -> (GNAI,GNAO) -| ADCY

[Steps]
(1) GABA (4-Aminobutanoate) activates GABBR (GABBR1, GABBR2).
(2) GABBR activates (GNAI,GNAO) (((GNAI1, GNAI2, GNAI3), GNAO1)).
(3) (GNAI,GNAO) inhibits ADCY (ADCY1, ADCY2, ADCY3, ADCY4, ADCY5, ADCY6, ADCY7, ADCY8, ADCY9).

[Metabolites]
* 4-Aminobutanoate (C00334)

[Genes]
* GABBR1; gamma-aminobutyric acid type B receptor subunit 1 (GeneID 2550)
* GABBR2; gamma-aminobutyric acid type B receptor subunit 2 (GeneID 9568)
* GNAI1; G protein subunit alpha i1 (GeneID 2770)
* GNAI2; G protein subunit alpha i2 (GeneID 2771)
* GNAI3; G protein subunit alpha i3 (GeneID 2773)
* GNAO1; G protein subunit alpha o1 (GeneID 2775)
* ADCY1; adenylate cyclase 1 (GeneID 107)
* ADCY2; adenylate cyclase 2 (GeneID 108)
* ADCY3; adenylate cyclase 3 (GeneID 109)
* ADCY4; adenylate cyclase 4 (GeneID 196883)
* ADCY5; adenylate cyclase 5 (GeneID 111)
* ADCY6; adenylate cyclase 6 (GeneID 112)
* ADCY7; adenylate cyclase 7 (GeneID 113)
* ADCY8; adenylate cyclase 8 (GeneID 114)
* ADCY9; adenylate cyclase 9 (GeneID 115)

The network described above: GABA-GABBR-GNAI/O signaling pathway
KEGG network element N01888, Homo sapiens
Type: Reference

[Network maps]
* Neuroactive ligand signaling (nt06544)

[Pathways]
* GABAergic synapse (hsa04727)
* Neuroactive ligand signaling (hsa04082)

[References]
* Cooper MS and Przebinda AS. Synaptic conversion of chloride-dependent synapses in spinal nociceptive circuits: roles in neuropathic pain. Pain Res Treat 2011:738645 (2011) doi:10.1155/2011/738645
* Higley MJ. Localized GABAergic inhibition of dendritic Ca(2+) signalling. Nat Rev Neurosci 15:567-72 (2014) doi:10.1038/nrn3803
* Govindpani K et al. Towards a Better Understanding of GABAergic Remodeling in Alzheimer's Disease. Int J Mol Sci 18:ijms18081813 (2017) doi:10.3390/ijms18081813
